Pyridoxine 5'-phosphate biosynthesis in Shigella dysenteriae serotype 1 (strain Sd197)

Class: Cofactor biosynthesis

Sub-pathway: pyridoxine 5'-phosphate from D-erythrose 4-phosphate
Step 1 of 5: D-erythrose-4-phosphate dehydrogenase, gene epd (SDY_3155), UniProt Q32BY7, EC 1.2.1.72
  D-erythrose 4-phosphate + NAD(+) + H2O = 4-phospho-D-erythronate + NADH + 2 H(+) [RHEA:12056]
  Location: Cytoplasm
  Function: Catalyzes the NAD-dependent conversion of D-erythrose 4-phosphate to 4-phosphoerythronate.
  Evidence for the pathway: by sequence model
Step 2 of 5: Erythronate-4-phosphate dehydrogenase, gene pdxB (SDY_2519), UniProt Q32DL6, EC 1.1.1.290
  4-phospho-D-erythronate + NAD(+) = (R)-3-hydroxy-2-oxo-4-phosphooxybutanoate + NADH + H(+) [RHEA:18829]
  Location: Cytoplasm
  Function: Catalyzes the oxidation of erythronate-4-phosphate to 3-hydroxy-2-oxo-4-phosphonooxybutanoate.
  Evidence for the pathway: by sequence model
Step 3 of 5: Phosphoserine aminotransferase, gene serC (SDY_2354), UniProt Q32E24, EC 2.6.1.52
  O-phospho-L-serine + 2-oxoglutarate = 3-phosphooxypyruvate + L-glutamate [RHEA:14329]
  4-(phosphooxy)-L-threonine + 2-oxoglutarate = (R)-3-hydroxy-2-oxo-4-phosphooxybutanoate + L-glutamate [RHEA:16573]
  Cofactors: pyridoxal 5'-phosphate
  Location: Cytoplasm
  Function: Catalyzes the reversible conversion of 3-phosphohydroxypyruvate to phosphoserine and of 3-hydroxy-2-oxo-4-phosphonooxybutanoate to phosphohydroxythreonine.
  Evidence for the pathway: by sequence model
Step 4 of 5: 4-hydroxythreonine-4-phosphate dehydrogenase, gene pdxA (SDY_0077), UniProt Q32K42, EC 1.1.1.262
  4-(phosphooxy)-L-threonine + NAD(+) = 3-amino-2-oxopropyl phosphate + CO2 + NADH [RHEA:32275]
  Cofactors: Zn(2+), Mg(2+), Co(2+)
  Location: Cytoplasm
  Evidence for the pathway: by sequence model
Step 5 of 5: Pyridoxine 5'-phosphate synthase, gene pdxJ (SDY_2805), UniProt Q32CV7, EC 2.6.99.2
  3-amino-2-oxopropyl phosphate + 1-deoxy-D-xylulose 5-phosphate = pyridoxine 5'-phosphate + phosphate + 2 H2O + H(+) [RHEA:15265]
  Location: Cytoplasm
  Evidence for the pathway: by sequence model
